Dimethachlor
KEGG compound C18718

## Properties
* Formula: C13H18ClNO2
* Exact mass: 255.1026
* Mol weight: 255.7405

## Classification
* Pesticides > Pesticides > Herbicides > Anilide herbicides

## Cross-references
* CAS: 50563-36-5
* PubChem: 124489392
* ChEBI: 81911
